Characterised fungal biosynthetic genes: FR901379 (FunBGCs)

Organism: Coleophoma empetri

Genes, in cluster order
- mcfF (WOZ30805.1; 546 aa, +): cytochrome P450 monooxygenase McfF

References: PMID 36879280